Pathway: L-arginine biosynthesis
Organism: Sulfolobus acidocaldarius (strain ATCC 33909 / DSM 639 / JCM 8929 / NBRC 15157 / NCIMB 11770)

Class: Amino-acid biosynthesis

Member: Glutamate--LysW ligase ArgX, gene argX (Saci_1621), UniProt Q4J8E7, EC 6.3.2.-
  [amino-group carrier protein]-C-terminal-L-glutamate + L-glutamate + ATP = [amino-group carrier protein]-C-terminal-gamma-(L-glutamyl)-L-glutamate + ADP + phosphate + H(+) [RHEA:52624] PMID:23434852
  Cofactors: Mg(2+)
  Evidence for the pathway: experimental (PMID:23434852)
Member: [LysW]-aminoadipate semialdehyde/glutamate semialdehyde transaminase, gene lysJ (Saci_0755), UniProt Q4JAP8, EC 2.6.1.118, 2.6.1.124
  [amino-group carrier protein]-C-terminal-gamma-(L-lysyl)-L-glutamate + 2-oxoglutarate = [amino-group carrier protein]-C-terminal-N-(1-carboxy-5-oxopentan-1-yl)-L-glutamine + L-glutamate [RHEA:41952] PMID:23434852
  [amino-group carrier protein]-C-terminal-gamma-(L-ornithyl)-L-glutamate + 2-oxoglutarate = [amino-group carrier protein]-C-terminal-gamma-(L-glutamyl-5-semialdehyde)-L-glutamate + L-glutamate [RHEA:52672] PMID:23434852
  Cofactors: pyridoxal 5'-phosphate
  Location: Cytoplasm
  Function: Involved in both the arginine and lysine biosynthetic pathways.
  Evidence for the pathway: curator inference (PMID:23434852)
Member: [LysW]-lysine/[LysW]-ornithine hydrolase, gene lysK (Saci_0756), UniProt Q4JAP7, EC 3.5.1.130, 3.5.1.132
  [amino-group carrier protein]-C-terminal-gamma-(L-lysyl)-L-glutamate + H2O = [amino-group carrier protein]-C-terminal-L-glutamate + L-lysine [RHEA:48684] PMID:23434852
  [amino-group carrier protein]-C-terminal-gamma-(L-ornithyl)-L-glutamate + H2O = [amino-group carrier protein]-C-terminal-L-glutamate + L-ornithine [RHEA:52676] PMID:23434852
  Cofactors: Zn(2+), Co(2+)
  Location: Cytoplasm
  Evidence for the pathway: curator inference (PMID:23434852)
Member: Alpha-aminoadipate/glutamate carrier protein LysW, gene lysW (Saci_0753), UniProt Q4JAQ0
  Function: Carrier protein that bears the covalently bound substrates for arginine and lysine biosynthesis; bound L-glutamate is sequentially converted to L-ornithine, while bound alpha-aminoadipate (AAA) is sequentially converted to L-lysine.
Member: [LysW]-L-2-aminoadipate/[LysW]-L-glutamate phosphate reductase, gene lysY (Saci_0750), UniProt Q4JAQ3, EC 1.2.1.103, 1.2.1.106
  [amino-group carrier protein]-C-terminal-N-(1-carboxy-5-oxopentan-1-yl)-L-glutamine + phosphate + NADP(+) = [amino-group carrier protein]-C-terminal-N-(1-carboxy-5-phosphooxy-5-oxopentan-1-yl)-L-glutamine + NADPH + H(+) [RHEA:41948] PMID:23434852
  [amino-group carrier protein]-C-terminal-gamma-(L-glutamyl-5-semialdehyde)-L-glutamate + phosphate + NADP(+) = [amino-group carrier protein]-C-terminal-gamma-(5-phospho-L-glutamyl)-L-glutamate + NADPH + H(+) [RHEA:52668] PMID:23434852
  Location: Cytoplasm
  Evidence for the pathway: curator inference (PMID:23434852)
Member: [LysW]-aminoadipate/[LysW]-glutamate kinase, gene lysZ (Saci_0751), UniProt Q4JAQ2, EC 2.7.2.17, 2.7.2.19
  [amino-group carrier protein]-C-terminal-N-(1,4-dicarboxybutan-1-yl)-L-glutamine + ATP = [amino-group carrier protein]-C-terminal-N-(1-carboxy-5-phosphooxy-5-oxopentan-1-yl)-L-glutamine + ADP [RHEA:41944] PMID:23434852
  [amino-group carrier protein]-C-terminal-gamma-(L-glutamyl)-L-glutamate + ATP = [amino-group carrier protein]-C-terminal-gamma-(5-phospho-L-glutamyl)-L-glutamate + ADP [RHEA:52632] PMID:23434852
  Location: Cytoplasm
  Function: Involved in both the arginine and lysine biosynthetic pathways. Phosphorylates the LysW-bound precursors glutamate (for arginine biosynthesis), respectively alpha-aminoadipate (for lysine biosynthesis).
  Evidence for the pathway: experimental (PMID:23434852)

Sub-pathway: carbamoyl phosphate from bicarbonate
Step 1 of 1: Carbamoyl phosphate synthase small chain, gene carA (Saci_1619), UniProt Q4J8E9, EC 6.3.5.5
  hydrogencarbonate + L-glutamine + 2 ATP + H2O = carbamoyl phosphate + L-glutamate + 2 ADP + phosphate + 2 H(+) [RHEA:18633]
  L-glutamine + H2O = L-glutamate + NH4(+) [RHEA:15889]
  Evidence for the pathway: by sequence model
Step 1 of 1: Carbamoyl phosphate synthase large chain, gene carB (Saci_1620), UniProt Q4J8E8, EC 6.3.4.16, 6.3.5.5
  hydrogencarbonate + L-glutamine + 2 ATP + H2O = carbamoyl phosphate + L-glutamate + 2 ADP + phosphate + 2 H(+) [RHEA:18633]
  hydrogencarbonate + NH4(+) + 2 ATP = carbamoyl phosphate + 2 ADP + phosphate + 2 H(+) [RHEA:18029]
  Cofactors: Mg(2+), Mn(2+)
  Evidence for the pathway: by sequence model

Sub-pathway: L-arginine from L-ornithine and carbamoyl phosphate
Step 1 of 3: Ornithine carbamoyltransferase, gene argF (Saci_1408), UniProt Q4J8Z2, EC 2.1.3.3
  carbamoyl phosphate + L-ornithine = L-citrulline + phosphate + H(+) [RHEA:19513]
  Location: Cytoplasm
  Function: Reversibly catalyzes the transfer of the carbamoyl group from carbamoyl phosphate (CP) to the N(epsilon) atom of ornithine (ORN) to produce L-citrulline.
  Evidence for the pathway: by sequence model
Step 2 of 3: Argininosuccinate synthase, gene argG (Saci_1617), UniProt Q4J8F1, EC 6.3.4.5
  L-citrulline + L-aspartate + ATP = 2-(N(omega)-L-arginino)succinate + AMP + diphosphate + H(+) [RHEA:10932]
  Location: Cytoplasm
  Evidence for the pathway: by sequence model
Step 3 of 3: Argininosuccinate lyase, gene argH (Saci_1618), UniProt Q4J8F0, EC 4.3.2.1
  2-(N(omega)-L-arginino)succinate = fumarate + L-arginine [RHEA:24020]
  Location: Cytoplasm
  Evidence for the pathway: by sequence model
